Reaction: 4-Hydroxy-L-proline:NADP+ oxidoreductase
KEGG reaction R03292

[Equation]
Hydroxyproline + NADP+ <=> 4-Oxoproline + NADPH + H+

[Substrate-product pairs]
- NADPH / NADP+ (RC00001)
- Hydroxyproline / 4-Oxoproline (RC00144)

[Pathways]
- Arginine and proline metabolism (map00330)
- Metabolic pathways (map01100)
